Wnt inhibitory factor 1 (WIF1) (Wnt inhibitory factor 1, WIF1, UniProt Q9Y5W5)

Organism: Homo sapiens

Reactions it takes part in:
Proto-oncogene Wnt-1 + Wnt inhibitory factor 1 (WIF1) + Dickkopf-related protein 1 (DKK1) => [Proto-oncogene Wnt-1:Frizzled receptor complex]

Function:
Binds to WNT proteins and inhibits their activities. May be involved in mesoderm segmentation.